Relations of Homo sapiens ZNF408 in Comparative Toxicogenomics Database, through Pathway Commons

ZNF408 is affected by (-)-epigallocatechin 3-gallate [PMID 22079256]; 5-fluorouracil [PMID 16391804]; Copper [PMID 24690739]; Dioxins [PMID 30477169]; FR900359 [PMID 37730182]; N(alpha)-methyl-L-tryptophan [PMID 31054353]; Silver [PMID 26014281]; Zinc deficiency [PMID 18593933]; acrylamide [PMID 32763439]; aristolochic acid A [PMID 33212167]; caffeine [PMID 35688186]; copper(II) sulfate [PMID 19549813]; disulfiram [PMID 24690739]; doxorubicin [PMID 29803840]; irinotecan [PMID 16391804]; iron dichloride [PMID 35984750]; methyl methanesulfonate [PMID 23649840]; potassium chromate [PMID 22079256].